OR4K1 (olfactory receptor, family 4, subfamily K, member 1)
Signalling relations curated in SPIKE. Organism: Homo sapiens.

Member of: Olfactory receptors-F4 (family)